Organism: Saccharomyces cerevisiae S288C

Components:
- CDC20 (APC/C activator protein CDC20, UniProt P26309)
- MAD2 (Mitotic spindle checkpoint component MAD2, UniProt P40958)

Evidence: physical interaction evidence used in manual assertion (ECO:0000353); intact:EBI-1269099
References: PMID 16636141, PMID 17038540

Complex: Mitotic checkpoint complex, CDC20-MAD2 subcomplex
Complex Portal accession: CPX-962
Also called: Mad2-Cdc20 complex

Acts at the spindle checkpoint, in a surveillance mechanism that mediates a metaphase delay, until all chromosomes are properly attached to the mitotic or meiotic spindle, by sequestering Cdc20, thus preventing the activation of the the ubiquitin ligase activity of the anaphase-promoting complex (CPX-760). This ensures all chromosomes are correctly attached in a bipolar fashion to the mitotic spindle.

Properties: Mad2 adopts a closed conformation (C-Mad2 ) when bound to Cdc20, and an open conformation (O-Mad2) when unbound. Checkpoint activation promotes the conversion of open conformation to Cdc20-bound closed conformation Mad2.

Gene Ontology: mitotic checkpoint complex, CDC20-MAD2 subcomplex (GO:1990333); mitotic spindle assembly checkpoint (GO:0007094)